A drug

[Properties]
  Formula: C72H116O4
  Exact mass: 1044.8874
  Mol weight: 1045.69

[Efficacy]
  Rhodopsin resynthesis stimulant

Name of this drug: Helenien (JAN)
KEGG drug D01031
Also called: Xantofyl palmitate (INN); Adaptinol (TN)

[Classification]
  Therapeutic category of drugs in Japan > 1  Agents affecting nervous system and sensory organs > 13  Agents affecting sensory organs > 131  Ophthalmic agents > 1319  Others

[Comment]
  Same as: C08597
  Therapeutic category: 1319
  Product: D01031<JP>

[Cross-references]
  CAS: 547-17-1
  PubChem: 7848094
  ChEBI: 5636
  LigandBox: D01031
  J-GLOBAL: J2.067B
